# PI4KB, phosphatidylinositol 4-kinase, catalytic, beta (Homo sapiens)

Lipid-related gene in the LIPID MAPS Proteome Database (LMP002545). Gene ID 5298. UniProt Q9UBF8.

Synonyms: NPIK; PI4K-BETA; PI4K92; PI4KBETA; PI4KIIIBETA; PIK4CB
Map Location: 1q21
EC Number: 2.7.1.67
Catalytic Activity: ATP + 1-phosphatidyl-1D-myo-inositol = ADP + 1-phosphatidyl-1D-myo-inositol 4-phosphate.
Enzyme Regulation: Inhibited by wortmannin. Increased kinase activity upon interaction with NCS1/FREQ (By similarity).
Function: Phosphorylates phosphatidylinositol (PI) in the first committed step in the production of the second messenger inositol- 1,4,5,-trisphosphate (PIP). May regulate Golgi disintegration/reorganization during mitosis, possibly via its phosphorylation. Involved in Golgi-to-plasma membrane trafficking (By similarity).
Similarity: Belongs to the PI3/PI4-kinase family. Type III PI4K subfamily.
Similarity: Contains 1 PI3K/PI4K domain. {ECO
Similarity: Contains 1 PIK helical domain. {ECO
Subcellular Location: Endomembrane system. Mitochondrion outer membrane; Peripheral membrane protein. Rough endoplasmic reticulum membrane; Peripheral membrane protein. Golgi apparatus. Cytoplasm, perinuclear region. Note=Found in the outer membrane of mitochondria and membranes of the rough endoplasmic reticulum. Recruited to the Golgi complex by the small GTPase ARF to stimulate the synthesis of phosphatidylinositol 4,5-bisphosphate (PIP2) on the Golgi complex.
Subunit: Interacts with ARF1 and ARF3 in the Golgi complex, but not with ARF4, ARF5 or ARF6. Interacts with NCS1/FREQ in a calcium-independent manner (By similarity). Interacts with CALN1/CABP8 and CALN2/CABP7; in a calcium-dependent manner (By similarity). This binding competes with NCS1/FREQ binding (By similarity).
Tissue Specificity: Widely expressed with highest levels in heart, skeletal muscle, pancreas, testis and ovary. Weakly expressed in liver. {ECO
BioCyc pathways: 3-phosphoinositide biosynthesis; D-myo-inositol (1,4,5)-trisphosphate biosynthesis
Reactome pathways: Synthesis of PIPs at the Golgi membrane
GO function: 1-phosphatidylinositol 4-kinase activity (TAS); ATP binding (IEA)
GO process: phosphatidylinositol biosynthetic process (TAS); phosphatidylinositol-mediated signaling (IEA); phospholipid metabolic process (TAS); receptor-mediated endocytosis (TAS); signal transduction (TAS); small molecule metabolic process (TAS)
GO component: cytoplasm (TAS); cytosol (TAS); endoplasmic reticulum (IEA); endosome (TAS); Golgi membrane (TAS); mitochondrial outer membrane (IEA); plasma membrane (IEA)
Domains: Phosphatidylinositol 3-/4-kinase, catalytic domain; Phosphatidylinositol 3/4-kinase, conserved site; Phosphatidylinositol 4-kinase; Phosphatidylinositol Kinase; Phosphoinositide 3-kinase, accessory (PIK) domain; Protein kinase-like domain